# NrtR regulon

Organism: Roseiflexus castenholzii DSM 13941
Source: RegPrecise 3
Regulator type: Transcription factor
Regulation mode: repressor
Size: 7 genes in 4 operons
Method: comparative genomics reconstruction; positions are relative to the first gene's start codon

Regulated operons:
Operon nrtR-pncA
  Site: TTATTGTTGTAATGACACTAA at -70 (score 5.7)
  nrtR (Rcas_0387): Nudix-related transcriptional regulator NrtR
  pncA (Rcas_0388): Nicotinamidase (EC 3.5.1.19)
Operon nadE
  Site: AAAGTGTTATACTAACACTAA at -53 (score 6.1)
  nadE (Rcas_2204): NAD synthetase (EC 6.3.1.5)
Operon nadC-nadA-nadB
  Sites: ATAGAGTAACATTGACACTAA at -65 (score 6.2); ATAGTGTAAAAATGACACTAA at -11 (score 6.6)
  nadC (Rcas_1005): Quinolinate phosphoribosyltransferase (EC 2.4.2.19)
  nadA (Rcas_1004): Quinolinate synthetase (EC 4.1.99.-)
  nadB (Rcas_1003): L-aspartate oxidase (EC 1.4.3.16)
Operon Rcas_1635
  Site: ATAGTGTCAATATCACAATAA at -39 (score 5.8)
  Rcas_1635: Nicotinate phosphoribosyltransferase (EC 2.4.2.11)

Biological process: NAD biosynthesis
Effector: Adenosine diphosphate ribose
Regulator family: NrtR
Regulator locus tag: Rcas_0387
Regulog: NrtR - Chloroflexia
